Curated chemical-gene interactions, Comparative Toxicogenomics Database
Organism: Daphnia magna

Effects on cell and tissue processes:
- the compound results in increased cellular response to DNA damage stimulus (PMID 29935967)

Compound: direct black 3 (MeSH C015844)
